MNXR96374: Transport of sebacoyl carnitine into cytosol

Reaction: O-sebacoylcarnitine [side 1] = O-sebacoylcarnitine [side 2]
Mass and charge balanced. Transport between compartments.
Compounds:
- O-sebacoylcarnitine (MNXM158937; chebi:73057), C17H31NO6, charge 0, SMILES C[N+](C)(C)CC(CC(=O)[O-])OC(=O)CCCCCCCCC(=O)O

The same reaction in each source database:
- BiGG C10DCCACT (Transport of sebacoyl carnitine into cytosol): Sebacoyl carnitine; decanedioyl carnitin [cytosol] = Sebacoyl carnitine; decanedioyl carnitin [peroxisome]
- BiGG C10DCe (Transport of sebacoyl carnitine into extra cellular space): Sebacoyl carnitine; decanedioyl carnitin [extracellular] = Sebacoyl carnitine; decanedioyl carnitin [cytosol]
- BiGG EX_c10dc_e (Exchange reaction for sebacoyl carnitine): Sebacoyl carnitine; decanedioyl carnitin [model boundary] = Sebacoyl carnitine; decanedioyl carnitin [extracellular]
- VMH C10DCCACT: sebacoyl carnitine [peroxisome] => sebacoyl carnitine [cytosol]
- VMH C10DCe: sebacoyl carnitine [cytosol] => sebacoyl carnitine [extracellular]
- VMH C10DCtr: sebacoyl carnitine [extracellular] => sebacoyl carnitine [cytosol]
